Reaction catalysed:
- 5-formimidoyltetrahydrofolate + glycine = N-formimidoylglycine + (6S)-5,6,7,8-tetrahydrofolate
Rhea reactions: 5-formimidoyltetrahydrofolate + glycine = N-formimidoylglycine + (6S)-5,6,7,8-tetrahydrofolate (RHEA:24288)

This is EC 2.1.2.4, glycine formimidoyltransferase.
Other names: FIG formiminotransferase; formiminoglycine formiminotransferase; glycine formiminotransferase
Class: Transferases (EC 2.-.-.-) > Transferring one-carbon groups (EC 2.1.-.-) > Hydroxymethyl-, formyl- and related transferases (EC 2.1.2.-)
